EML1 (echinoderm microtubule associated protein like 1)
Signalling relations curated in SPIKE. Organism: Homo sapiens.

Interacts with: ISG20L2 (Y2H) [PMID 16189514, 17145710]